Organism: Bacillus cereus (strain AH187)

Sub-pathway: D-glyceraldehyde 3-phosphate and acetaldehyde from 2-deoxy-alpha-D-ribose 1-phosphate
Step 1 of 2: Phosphopentomutase, gene deoB (BCAH187_A4220), UniProt B7HN67, EC 5.4.2.7
  2-deoxy-alpha-D-ribose 1-phosphate = 2-deoxy-D-ribose 5-phosphate [RHEA:27658]
  alpha-D-ribose 1-phosphate = D-ribose 5-phosphate [RHEA:18793]
  Cofactors: Mn(2+)
  Location: Cytoplasm
  Function: Isomerase that catalyzes the conversion of deoxy-ribose 1-phosphate (dRib-1-P) and ribose 1-phosphate (Rib-1-P) to deoxy-ribose 5-phosphate (dRib-5-P) and ribose 5-phosphate (Rib-5-P), respectively.
  Evidence for the pathway: by sequence model
Step 2 of 2: Deoxyribose-phosphate aldolase, gene deoC (BCAH187_A2002), UniProt B7HMQ9, EC 4.1.2.4
  2-deoxy-D-ribose 5-phosphate = D-glyceraldehyde 3-phosphate + acetaldehyde [RHEA:12821]
  Location: Cytoplasm
  Evidence for the pathway: by sequence model

Pathway: 2-deoxy-D-ribose 1-phosphate degradation (carbohydrate degradation) in Bacillus cereus (strain AH187).
